Organism: Phocaeicola vulgatus (strain ATCC 8482 / DSM 1447 / JCM 5826 / CCUG 4940 / NBRC 14291 / NCTC 11154) (Bacteroides vulgatus)

Sub-pathway: protein N(6)-(lipoyl)lysine from octanoyl-[acyl-carrier-protein]
Step 2 of 2: Lipoyl synthase, gene lipA (BVU_1990), UniProt A6L1U8, EC 2.8.1.8
  [[Fe-S] cluster scaffold protein carrying a second [4Fe-4S](2+) cluster] + N(6)-octanoyl-L-lysyl-[protein] + 2 oxidized [2Fe-2S]-[ferredoxin] + 2 S-adenosyl-L-methionine + 4 H(+) = [[Fe-S] cluster scaffold protein] + N(6)-[(R)-dihydrolipoyl]-L-lysyl-[protein] + 4 Fe(3+) + 2 hydrogen sulfide + 2 5'-deoxyadenosine + 2 L-methionine + 2 reduced [2Fe-2S]-[ferredoxin] [RHEA:16585]
  Cofactors: [4Fe-4S] cluster
  Location: Cytoplasm
  Evidence for the pathway: by sequence model

Pathway: protein lipoylation via endogenous pathway (protein modification) in Phocaeicola vulgatus (strain ATCC 8482 / DSM 1447 / JCM 5826 / CCUG 4940 / NBRC 14291 / NCTC 11154) (Bacteroides vulgatus).
